A logical model


Species
- TCR: levels 0-1; fixed. Reviews: Davis, Trends In Immunology, 2011 (doi:10.1016/j.it.2010.11.003): Lck is constitutively active, and it is recruited to TCR complex upon stimulation.  apers: Herndon, Journal of Immunology, 2001 (doi:10.4049/jimmunol.166.9.5654): LAT-SLP-76 regulate NFkB activation in response to TCR/CD28. - In Jurkat cell line.
- CD28: levels 0-1; fixed. HGNC:1653  Reviews: Schulze-Luehrmann, Immunity, 2006 (doi:10.1016/j.immuni.2006.10.010): TCR signaling to NFkB.  Miller, Immunological Research, 2009 (doi:10.1007/s12026-009-8097-6): Review on CD28. It mediates PKCtheta recruitment to the immunological synapse.  Riha, Self/nonself, 2010 (doi:10.4161/self.1.3.12968): CD28 co-signaling.  Isakov, Frontiers In Immunology, 2012 (doi:10.3389/fimmu.2012.00273): Signals from CD28 to PKC theta.  Chen, Nature Reviews. Immunology, 2013 (doi:10.1038/nri3405): Co-signaling receptors.  Papers: Salojin, Journal of Immunology, 1999 (PMID: 10395678): TCR and
- TLR5: levels 0-1; fixed. HGNC:11851  Reviews: Kawai, Cell Death and Differentiation, 2006 (doi:10.1038/sj.cdd.4401850)  Troutman, Cell Cycle, 2012 (doi:10.4161/cc.21572)  MacLeod, Science Signaling, 2007 (doi:10.1126/stke.4022007pe48) - In T cells  Papers: Bradao, Gut Microbes, 2015 (doi:10.1080/19490976.2015.1034417) - In primary small intestinal epithelial cells
- CD4: levels 0-1. HGNC:1678  Papers: Holdorf, Nature Immunology, 2002 (10.1038/ni761): CD4 and CD28 recruit an stabilize Lck at the immunological synapse. - In Jurkat T cells, DO11.10 T cells and 3.L2 T cells.  Li, Nature Immunology, 2004 (10.1038/ni1095): CD4 accumulates Lck at the Immunological Synapse. - In transfected (Lck-GFP) 5C.C7 T cell blasts.
- PTPRC: symbol CD45; levels 0-1. HGNC:9666  Schoenborn, Scien Signaling, 2011 (10.1126/scisignal.2001893): LCK regulation by CD45 and CSK. In Jurkat T cell line E6-1, JCaM1, J45, P116 and J14 T cell lines.
- CD6: levels 0-1. HGNC:1691  Papers: Hassan, European Journal of Immunology, 2004 (doi:10.1002/eji.200424856): CD6 in T cell activation.  Hassan, Journal of Cellular Biology, 2006 (doi:10.1128/MCB.00688-06): CD6 costimulation requires SLP-76. - In Jurkat and Human primary T cells.  Roncagalli, Nature Immunology, 2014 (doi:10.1038/ni.2843): Proteomics of ZAP70. - In murine primary CD4 T cells.  Breuning, Molecular and Cellular Biology, 2017, (doi: 10.1128/MCB.00071-17): CD6-GADS-SLP76. - In human primary CD4 T cells and Jurkat T cell line.
- MyD88: levels 0-1. HGNC:7562  Reviews: Kawai, Cell Death and Differentiation, 2006 (doi:10.1038/sj.cdd.4401850)  Troutman, Cell Cycle, 2012 (doi:10.4161/cc.21572)  Chattopadhyay, Cytokine & growth factor reviews, 2014 (doi:10.1016/j.cytogfr.2014.06.002)  Papers: Choi, Journal of Biologica Chemistry, 2010 (doi:10.1074/jbc.M110.158394) - In mouse primary epithelial cells  George, Journal of Biological Chemistry, 2011 (doi:10.1074/jbc.M110.159996) - In Human embryonic kidney (HEK) 293 cells.  Bradao, Gut Microbes, 2015 (doi:10.1080/19490976.2015.1034417) - In primary small intestinal epithelial cells
- TRIF1: symbol TICAM1; levels 0-1. HGNC:18348  Reviews: MacLeod, Science Signaling, 2007 (doi:10.1126/stke.4022007pe48) - In T cells  Troutman, Cell Cycle, 2012 (doi:10.4161/cc.21572)  Papers: Choi, Journal of Biologica Chemistry, 2010 (doi:10.1074/jbc.M110.158394) - In mouse primary epithelial cells  Bradao, Gut Microbes, 2015 (doi:10.1080/19490976.2015.1034417) - In primary small intestinal epithelial cells
- TRAF6: levels 0-1. HGNC:12036  Reviews: Kawai, Cell Death and Differentiation, 2006 (doi:10.1038/sj.cdd.4401850)  Troutman, Cell Cycle, 2012 (doi:10.4161/cc.21572)  Ajibade, Trends in Immunology, 2013 (doi:10.1016/j.it.2013.03.007)  Chattopadhyay, Cytokine & growth factor reviews, 2014 (doi:10.1016/j.cytogfr.2014.06.002)  Papers: Gohda, Journal of Immunology, 2004 (doi:10.4049/jimmunol.173.5.2913) - In mouse macrophages  Muroi, Journal of leucocyte biology, 2008 (doi:10.1189/jlb.0907629) - human embryonic kidney (HEK)293 cell line
- TCR with phosphorylated ITAMs: symbol TCRp; levels 0-1. Reviews: Kane, Current Opinion in Immunology (doi:10.1016/S0952-7915(00)00083-2): TCR signaling review.  Huang, Journal Of Biological Chemistry, 2004 (doi:10.1074/jbc.R400012200): Review on TCR signaling.  Smith-Garvin, Annual Review of Immunology, 2009 (doi:10.1146/annurev.immunol.021908.132706): TCR signaling and activation.  Papers: Salojin, Journal of Immunology, 1999 (PMID: 10395678): TCR and CD28 are coupled through Zap70 to the activation of Vav-Rac1-p38 pathway.  - In Lck-negative JCaM1.6 cells, the human Jurkat cell line E6.1, P116 ZAP-70-deficient cell line (a  variant of the Jurkat
- CD28 with phosphorylated ITAMs: symbol CD28p; levels 0-1. Reviews: Schulze-Luehrmann, Immunity, 2006 (doi:10.1016/j.immuni.2006.10.010): TCR signaling to NFkB.  Miller, Immunological Research, 2009 (doi:10.1007/s12026-009-8097-6): Review on CD28. It mediates PKCtheta recruitment to the immunological synapse.  Riha, Self/nonself, 2010 (doi:10.4161/self.1.3.12968): CD28 co-signaling.  Isakov, Frontiers In Immunology, 2012 (doi:10.3389/fimmu.2012.00273): Signals from CD28 to PKC theta.  Chen, Nature Reviews. Immunology, 2013 (doi:10.1038/nri3405): Co-signaling receptors.  Papers: Kim, Journal of Biological Chemistry, 1998 (doi:10.1074/jbc.273.1.296): Gr
- CD6p: levels 0-1. HGNC:1691  Papers: Hassan, European Journal of Immunology, 2004 (doi:10.1002/eji.200424856): CD6 in T cell activation.  Hassan, Journal of Cellular Biology, 2006 (doi:10.1128/MCB.00688-06): CD6 costimulation requires SLP-76. - In Jurkat and Human primary T cells.  Roncagalli, Nature Immunology, 2014 (doi:10.1038/ni.2843): Proteomics of ZAP70. - In murine primary CD4 T cells.  Breuning, Molecular and Cellular Biology, 2017, (doi: 10.1128/MCB.00071-17): CD6-GADS-SLP76. - In human primary CD4 T cells and Jurkat T cell line.
- LCKr: levels 0-1. HGNC:6524  Reviews: Huang, Journal Of Biological Chemistry, 2004 (10.1074/jbc.R400012200): T Cell eceptor complexes.  Salmond, Immunological Reviews, 2009 (10.1111/j.1600-065X.2008.00745.x): LCK and FYN function in TCR signaling to activate T Cells.  Davis, Trends In Immunology, 2011 (doi:10.1016/j.it.2010.11.003): Lck is constitutively active, and it is recruited to TCR complex upon stimulation.  Palacios, Oncogene, 2004 (doi:10.1038/sj.onc.1208074): Fyn and Lck regulation and functions.  Papers: Schoenborn, ScienSignaling, 2011 (10.1126/scisignal.2001893): LCK regulation by CD45 and CSK. - I
- LCK1: symbol LCK; levels 0-1. HGNC:6524  Reviews: Kane, Current Opinion in Immunology, 2000 (doi:10.1016/S0952-7915(00)00083-2): TCR signaling review.  Huang, Journal Of Biological Chemistry, 2004 (doi:10.1074/jbc.R400012200): T Cell eceptor complexes.  Salmond, Immunological Reviews, 2009 (doi:10.1111/j.1600-065X.2008.00745.x): LCK and FYN function in TCR signaling to activate T Cells.  Smith-Garvin, Annual Review of Immunology, 2009 (doi:10.1146/annurev.immunol.021908.132706): TCR signaling and activation.  Wang, Cold Spring Harbor Perspectives in Biology, 2010 (10.1101/cshperspect.a002279): ZAP70 structure and functions
- FYN: levels 0-1. HGNC:4037  Reviews: Palacios, Oncogene, 2004 (doi:10.1038/sj.onc.1208074): Fyn and Lck regulation and functions.  Lovatt, Molecular and Cellular Biology, 2006 (doi:10.1128/MCB.00168-06): Lck regulates threshold and Lck and Fyn regulate magnitud in TCR signaling.  Solheim, The Journal of Biological Chemistry, 2008 (doi:10.1074/jbc.M705215200): PAG is phosphorylated by FYN which recruits CSK to the Immunological synapse.  Smith-Garvin, Annual Review of Immunology, 2009 (doi:10.1146/annurev.immunol.021908.132706): TCR signaling and activation.  Salmond, Immunological Reviews, 2009 (doi:10.1111/j.
- ABL1: levels 0-1. HGNC:76  Reviews: Wang, Current Biology, 2004 (doi:10.1016/j.cub.2004.07.012): Review on Abl.  Gu, Immunological Reviews, 2009 (doi:10.1111/j.1600-065X.2008.00751.x): Review on Abl.  Papers: Zipfel, Current Biology, 2004 (doi:10.1016/j.cub.2004.07.021): Abl phosphorylates ZAP70. - In murine splenic T cells and Jurkat T cells.  Huang, BLOOD, 2008 (doi:10.1182/blood-2007-10-118232): Abl role in actin remodeling. -  In Jurkat T cells and mouse primary CD4 T cells.
- ZAP70: levels 0-1. HGNC:12858  Reviews: Kane, Current Opinion in Immunology, 2000 (doi:10.1016/S0952-7915(00)00083-2): TCR signaling review.  August, The Journal Of Biochemistry And Celullar Biology, 2002 (doi:10.1016/S1357-2725(02)00068-7): Lck phosphorylates and activates ZAP70, Itk and Rlk. Zap70 phosphorylates LAT and SLP76. Itk and Rlk phosphorylate PLCg.  Saito, Immunological Reviews, 2003 (PMID:12670402): Negatve feedback of T cell activation.  Huang, Journal of Biological Chemistry, 2004 (doi:10.1074/jbc.R400012200): Review on TCR signaling.  Smith-Garvin, Annual Review of Immunology, 2009 (doi:10.1146/a
- LAT: levels 0-1. HGNC:18874  Reviews: Leo, Current Opinion In Immunology, 2002 (doi:10.1172/JCI200214942): Grb2-Sos complex is recruited to phosphorylated LAT.  Huang, Journal Of Biological Chemistry, 2004 (doi:10.1074/jbc.R400012200): Review on TCR signaling.  Smith-Garvin, Annual Review of Immunology, 2009 (doi:10.1146/annurev.immunol.021908.132706): TCR signaling and activation.  Readinger, Immunological Reviews, 2009 (doi:10.1111/j.1600-065X.2008.00757.x): Review on Tec kinases.  Brownlie, Nature Reviews. Immunology, 2013 (doi:10.1038/nri3403): Review on TCR signaling.  Bartelt, Wiley interdisciplinary rev
- SLP-76: symbol LCP2; levels 0-1. HGNC:6529  Reviews: Schaefer, Current Opinion In Immunology, 2000 (doi:10.1016/S0952-7915(00)00088-1): ZAP70 mediates SLP76 phosphorylation.  Leo, Current Opinion In Immunology, 2002 (doi:10.1172/JCI200214942): LCP2 (SLP76) is recruited to LAT through GADS(GRAP2), where it is phosphorylated.  Huang, Journal Of Biological Chemistry, 2004 (doi:10.1074/jbc.R400012200): Review on TCR signaling.  Qi, Science's STKE : signal transduction knowledge environment, 2007 (doi:10.1126/stke.3962007pe39): On SLP-76 - ITK interaction.  Felices, Advances In Immunology, 2007 (doi:10.1016/S0065-2776(06)93004-1):
- PIK3CD, P110: symbol PI3K; levels 0-1. HGNC:8975  Reviews: Vanhaesebroeck, the Biochemical Journal, 2000 (doi:10.1042/0264-6021:3460561): PI3K, PDK, and Akt activation.  Bauer, Molecular Immunology, 2002 (doi:10.1016/S0161-5890(02)00011-1): PKC and Akt are partners in TCR/CD28 signaling.  Okkenhaug, Biochemical Society Transactions, 2004: PI3K role in T cell activation.  Huang, Journal Of Biological Chemistry, 2004 (doi:10.1074/jbc.R400012200): Review on TCR signaling.  Schulze-Luehrmann, Immunity, 2006 (doi:10.1016/j.immuni.2006.10.010): TCR signaling to NFkB.  Saibil, Current Opinion in Immunology, 2007 (doi:10.1016/j.coi.2007.08
- BCAP: symbol PIK3AP1; levels 0-1. HGNC:30034  Troutman, Cell Cycle, 2012 (doi:10.4161/cc.21572)
- IRAK4: levels 0-1. HGNC:17967  Reviews: Kawai, Cell Death and Differentiation, 2006 (doi:10.1038/sj.cdd.4401850)  Chattopadhyay, Cytokine & growth factor reviews, 2014 (doi:10.1016/j.cytogfr.2014.06.002)  Troutman, Cell Cycle, 2012 (doi:10.4161/cc.21572)  Papers: George, Journal of Biological Chemistry, 2011 (doi:10.1074/jbc.M110.159996) - In Human embryonic kidney (HEK) 293 cells.
- IRAK1: levels 0-1. Reviews: Kawai, Cell Death and Differentiation, 2006 (doi:10.1038/sj.cdd.4401850)  Troutman, Cell Cycle, 2012 (doi:10.4161/cc.21572)  Chattopadhyay, Cytokine & growth factor reviews, 2014 (doi:10.1016/j.cytogfr.2014.06.002)  Papers: Muroi, Journal of leucocyte biology, 2008 (doi:10.1189/jlb.0907629) - human embryonic kidney (HEK)293 cell line  George, Journal of Biological Chemistry, 2011 (doi:10.1074/jbc.M110.159996) - In Human embryonic kidney (HEK) 293 cells.
- CSK: levels 0-1. HGNC:2444  Reviews: Torgersen, The Journal of Biological Chemistry, 2001 (10.1074/jbc.C100014200): PAG regulates CSK during TCR signaling.  Davidson, Mollecular And Cellular Biology, 2003 (10.1128/MCB.23.6.2017): PAG interacts with Csk to inhibit Lck activation. TCR ligation induces the disociation of PAG-Csk interaction and promotes T cell activation.  Huang, Journal Of Biological Chemistry, 2004 (10.1074/jbc.R400012200): Review on TCR signaling.  Salmond, Immunological Reviews, 2009 (10.1111/j.1600-065X.2008.00745.x): LCK and FYN function in TCR signaling to activate T Cells.  Schoenborn, Sc
- DAG: levels 0-1. Reviews: Kim, Experimental and Molecular Medicine, 2000 (doi:10.1038/emm.2000.18): PLCg mechanism of action.  Leo, Current Opinion In Immunology, 2002 (doi:10.1172/JCI200214942): DAG is necessary for PKCth(PRKCQ) activation.  Saibil, Current Opinion in Immunology, 2007 (doi:10.1016/j.coi.2007.08.005): Anergy and Cell Cycle.  Smith-Garvin, Annual Review of Immunology, 2009 (doi:10.1146/annurev.immunol.021908.132706): TCR signaling and activation.  Stone, Genes and Cancer, 2011 (doi:10.1177/1947601911408082): RASGRP1 activation.  Brownlie, Nature Reviews. Immunology, 2013 (doi:10.1038/nri3403):
- DGKz and DGKa: symbol DGKZ; levels 0-1. HGNC:2857 HGNC:2849  Reviews: Saibil, Current Opinion in Immunology, 2007 (doi:10.1016/j.coi.2007.08.005): Anergy and Cell Cycle.  Stone, Genes and Cancer, 2011 (doi:10.1177/1947601911408082): RASGRP1 activation.  Riese, Frontiers in Cell and Developmental Biology, 2016 (doi:10.3389/fcell.2016.00108): DGKs  Krishna, Frontiers in Immunology, 2013 (doi:10.3389/fimmu.2013.00178): DGKs
- Glk: symbol MAP4K3; levels 0-1. HGNC:6865  Reviews: Isakov, Frontiers In Immunology, 2012 (doi:10.3389/fimmu.2012.00273): Signals from CD28 to PKC theta.  Chuang, Advances in Immunology, 2015 (doi:10.1016/bs.ai.2015.09.006): MAP4Ks in Immunity.  Papers: Chuang, Nature Immunology, 2011 (doi:10.1038/ni.2121): GLK activates PKC theta (pThr538) directly to induce NFkB activation. -  In Jurkat T cells.
- PRKCQ: symbol PKCtheta; levels 0-1. HGNC:9410  Reviews: Coudronniere, PNAS, 2000 (doi:10.1073/pnas.060028097): TCR/CD28 activate NFkB through PKC theta  Isakov, Annual Reviews. Immunology, 2002 (doi:10.1146/annurev.immunol.20.120701.074321): PKC theta in TCR/CD28 signaling.  Huang, Journal Of Biological Chemistry, 2004 (doi:10.1074/jbc.R400012200): Review on TCR signaling.  Schulze-Luehrmann, Immunity, 2006 (doi:10.1016/j.immuni.2006.10.010): TCR signaling to NFkB.  Miller, Immunological Research, 2009 (doi:10.1007/s12026-009-8097-6): CD28 mediates PKCth recruitment to the immunological synapse.  Smith-Garvin, Annual Review of I
- GAB2: levels 0-1. HGNC:14458  Reviews: Saito, Immunological Reviews, 2003 (PMID:12670402): Negatve feedback of T cell activation.  Bartelt, Wiley interdisciplinary reviews. Systems biology and medicine, 2013 (doi:10.1002/wsbm.1194): LAT integrate signals from TCR.  Papers: Yamasaki, Journal of Biological Chemistry, 2001 (doi:10.1074/jbc.M105384200): GAB2 recruitment and activation. - In T cell lines: 21-1-8, Jurkat and 2B4.   Yamasaki, Mollecular And Cellular Biology, 2003 (doi:10.1128/MCB.23.7.2515): GAB2 interacts with GRAP2 and GRB2 for inhibiting TCR signals. - Jurkat T, Jurkat J.EcoR cells, LAT-deficient J
- GADS: symbol GRAP2; levels 0-1. HGNC:4563  Reviews: Leo, Current Opinion In Immunology, 2002 (doi:10.1172/JCI200214942): LCP2(SLP76) is recruited to LAT through GADS(GRAP2), where it is phosphorylated.  Smith-Garvin, Annual Review of Immunology, 2009 (doi:10.1146/annurev.immunol.021908.132706): TCR signaling and activation.  Bartelt, Wiley interdisciplinary reviews. Systems biology and medicine, 2013 (doi:10.1002/wsbm.1194): LAT integrate signals from TCR.  Roncagalli, Nature Immunology, 2014 (10.1038/ni.2843): GADS interacts constitutively with SLP76.   Malissen, Nature Immunology, 2014 (doi:10.1038/ni.2959): LAT signalosom
- RASA1: levels 0-1. RASA1, GAP
- VAV1: levels 0-1. HGNC:12657  Reviews: Leo, Current Opinion In Immunology, 2002 (doi:10.1172/JCI200214942): Grb2-Sos complex is recruited to phosphorylated LAT.  Tybulewicz, Current Opinion in Immunology, 2005 (doi:10.1016/j.coi.2005.04.003): Review on VAV proteins.   Smith-Garvin, Annual Review of Immunology, 2009 (doi:10.1146/annurev.immunol.021908.132706): TCR signaling and activation.  Riha, Self/nonself, 2010 (doi:10.4161/self.1.3.12968): CD28 co-signaling.  Kannan, The International Journal of Biochemistry and Cell Biology, 2012 (doi:10.1016/j.biocel.2012.08.023): TCR signaling review.  Brownlie, Nature R
- VAV2: levels 0-1. HGNC:12658  Papers: Tartare-Deckert, Journal of Biological Chemistry, 2001 (doi:10.1074/jbc.M010588200): Vav2 and Vav1 activate c-Fos Serum Response Element. - In Simian virus 40 T antigen-transfected human leukemic Jurkat T cells (Jurkat-TAg) and Jurkat clone JE6.1.  Charvet, The Journal of Biological Chemistry, 2002 (doi:10.1074/jbc.M111627200): VAV1 and VAV2 mediate SRF activation and c-FOS expresion through RAC1/CDC42 pathways. - In Jurkat T cells (clone JE6.1), and simian virus 40 T antigen-transfected human leukemic Jurkat T cells (Jurkat-TAg).  Foucault, BLOOD,2005 (doi:10.1182/blood-20
- ASH: symbol GRB2; levels 0-1. HGNC:4566  Reviews: Zhang, The Journal of Biological Chemistry, 2000 (doi:10.1074/jbc.M000404200): GRB2, GADS y PLC gamma 1 are recruited to phosphorylated LAT.  Leo, Current Opinion In Immunology, 2002 (doi:10.1172/JCI200214942): Grb2-Sos complex is recruited to phosphorylated LAT.  Smith-Garvin, Annual Review of Immunology, 2009 (doi:10.1146/annurev.immunol.021908.132706): TCR signaling and activation.  Riha, Self/nonself, 2010 (doi:10.4161/self.1.3.12968): CD28 co-signaling.  Bartelt, Wiley interdisciplinary reviews. Systems biology and medicine, 2013 (doi:10.1002/wsbm.1194): LAT integrate
- SOS1: symbol SOS; levels 0-1. HGNC:11187  Reviews: Leo, Current Opinion In Immunology, 2002 (doi:10.1172/JCI200214942): Grb2-Sos complex is recruited to phosphorylated LAT.  Smith-Garvin, Annual Review of Immunology, 2009 (doi:10.1146/annurev.immunol.021908.132706): TCR signaling and activation.  Riha, Self/nonself, 2010 (doi:10.4161/self.1.3.12968): CD28 co-signaling.  Bartelt, Wiley interdisciplinary reviews. Systems biology and medicine, 2013 (doi:10.1002/wsbm.1194): LAT integrate signals from TCR.  Jun, Frontiers in Immunology, 2013 (doi:10.3389/fimmu.2013.002399): Regulation of Ras activation.  Bagalopalan, Journal of
- GSK3b: levels 0-1. HGNC:4617  Reviews: Smith-Garvin, Annual Review of Immunology, 2009 (doi:10.1146/annurev.immunol.021908.132706): TCR signaling and activation.  Riha, Self/nonself, 2010 (doi:10.4161/self.1.3.12968): CD28 co-signaling.  Hemmings, Cold Spring Harbor Perspectives in Biology, 2012 (doi:10.1101/cshperspect.a011189): PI3K pathway.  Newton, Frontiers in Immunology, 2012 (doi:10.3389/fimmu.2012.00151): PTEN in T cells.  Okkenhaug, Annual Reviews. Immunology, 2013 (doi:10.1146/annurev-immunol-032712-095946): Signaling by PI3K.  Hermida, Advances in Biological Regulation, 2017 (doi:10.1016/j.jbior.2017.
- HPK1: symbol MAP4K1; levels 0-1. HGNC:6863  Reviews: Chuang, Advances in Immunology, 2015 (doi:10.1016/bs.ai.2015.09.006): MAP4Ks in Immunity.
- GADD45A: levels 0-1. HGNC:4095  Reviews: Rudd, Nature Immunoogy, 2005 (doi:10.1038/ni0405-368): Pathways of P38a activation in T cells.  Papers: Salvador, Nature Immunology, 2005 (doi:10.1038/ni1176): P38 pathway mediated by ZAP70. - In murine CD4 and CD8 T cells.
- NEMO, IKKG: symbol IKBKG; levels 0-1. HGNC:5961  Reviews: Schulze-Luehrmann, Immunity, 2006 (doi:10.1016/j.immuni.2006.10.010): TCR signaling to NFkB.  Smith-Garvin, Annual Review of Immunology, 2009 (doi:10.1146/annurev.immunol.021908.132706): TCR signaling and activation.  Riha, Self/nonself, 2010 (doi:10.4161/self.1.3.12968): CD28 co-signaling.  Blonska, Cell Research, 2011 (doi:10.1038/cr.2010.182):  NFkB activation by CARMA.  Kannan, The International Journal of Biochemistry and Cell Biology, 2012 (doi:10.1016/j.biocel.2012.08.023): TCR signaling review.
- IKBa: symbol NFKBIA; levels 0-1. HGNC:7797  Reviews: Isakov, Annual Reviews. Immunology, 2002 (doi:10.1146/annurev.immunol.20.120701.074321): PKC theta in TCR/CD28 signaling.  Schulze-Luehrmann, Immunity, 2006 (doi:10.1016/j.immuni.2006.10.010): TCR signaling to NFkB.  Smith-Garvin, Annual Review of Immunology, 2009 (doi:10.1146/annurev.immunol.021908.132706): TCR signaling and activation.  Riha, Self/nonself, 2010 (doi:10.4161/self.1.3.12968): CD28 co-signaling.  Papers: Bauer, The Journal of Biological Chemistry, 2001 (doi:10.1074/jbc.M103098200): Akt and PKCtheta activation of NFkB. - In transfected Jurkat T cells.
- CHUK_IKBKB: symbol IKBKB; levels 0-1. HGNC:5960 HGNC:1974  Reviews: Isakov, Annual Reviews. Immunology, 2002 (doi:10.1146/annurev.immunol.20.120701.074321): PKC theta in TCR/CD28 signaling.  Schulze-Luehrmann, Immunity, 2006 (doi:10.1016/j.immuni.2006.10.010): TCR signaling to NFkB.  Smith-Garvin, Annual Review of Immunology, 2009 (doi:10.1146/annurev.immunol.021908.132706): TCR signaling and activation.  Riha, Self/nonself, 2010 (doi:10.4161/self.1.3.12968): CD28 co-signaling. Indirect.  Blonska, Cell Research, 2011 (doi:10.1038/cr.2010.182):  NFkB activation by CARMA.  Lupino, The Journal Immunology, 2012 (doi:10.4049/jimmunol.1
- MAPK8/9, JNK1/2: symbol JNK; levels 0-1. HGNC:20184 HGNC:6886  Reviews: Rincón, Oncogene, 2001 (doi: 10.1038/sj.onc.1204382): MAP kinases in T cell activation.  Dong, Annual Review of Immunology, 2002 (doi:10.1146/annurev.immunol.20.091301.131133): MAP kinases in immune response.  Cuenda, The International Journal of Biochemistry and Cell Biology, 2002 (PMID:10785355): MKK4 activates JNK.  Symons, TRENDs in Immunology, 2006 (doi:10.1016/j.it.2005.11.007): MLK3 promotes JNK activation in Jurka T cells.  Riha, Self/nonself, 2010 (doi:10.4161/self.1.3.12968): CD28 co-signaling. Indirect.  Meng, Protein and Cell, 2011 (doi:10.1007/s13238
- ERK1/2, MAPK1/3: symbol ERK; levels 0-1. HGNC:6877 HGNC:6871  Reviews: Kane, Current Opinion in Immunology, 2000 (doi:10.1016/S0952-7915(00)00083-2): TCR signaling review.  Rincón, Oncogene, 2001 (doi: 10.1038/sj.onc.1204382): MAP kinases in T cell activation.  Dong, Annual Review of Immunology, 2002 (doi:10.1146/annurev.immunol.20.091301.131133): MAP kinases in immune response.  Isakov, Annual Reviews. Immunology, 2002 (doi:10.1146/annurev.immunol.20.120701.074321): PKC theta in TCR/CD28 signaling.  Tybulewicz, Current Opinion in Immunology, 2005 (doi:10.1016/j.coi.2005.04.003): Review on VAV proteins. Indirect role in ERK activatio
- P38a: levels 0-1. HGNC:6876  Reviews: Kane, Current Opinion in Immunology, 2000 (doi:10.1016/S0952-7915(00)00083-2): TCR signaling review.  Dong, Annual Review of Immunology, 2002 (doi:10.1146/annurev.immunol.20.091301.131133): MAP kinases in immune response.  Rudd, Nature Immunoogy, 2005 (doi:10.1038/ni0405-368): Pathways of P38a activation in T cells.  Symons, TRENDs in Immunology, 2006 (10.1016/j.it.2005.11.007): MLK3 promotes JNK activation in Jurka T cells.  Papers: Salojin, Journal of Immunology, 1999 (PMID: 10395678): TCR and CD28 are coupled through Zap70 to the activation of Vav-Rac1-p38 pathway.  - In
- IP3: levels 0-1. Reviews: Kim, Experimental and Molecular Medicine, 2000 (doi:10.1038/emm.2000.18): PLCg mechanism of action.  Smith-Garvin, Annual Review of Immunology, 2009 (doi:10.1146/annurev.immunol.021908.132706): TCR signaling and activation.  Bartelt, Wiley interdisciplinary reviews. Systems biology and medicine, 2013 (doi:10.1002/wsbm.1194): LAT integrate signals from TCR.
- LIK: symbol ITK; levels 0-1. HGNC:6171  Reviews: Schaeffer, Current Opinion In Immunology, 2000 (doi:10.1016/S0952-7915(00)00088-1): Lck phosphorylates Itk and Rlk, and they phosphorylate and activates PLCg. Itk requires PIP3. ZAP70 indirectly mediates Itk phosphorylation. Rlk phosphorylates SLP76.  Kane, Current Opinion in Immunology, 2000 (doi:10.1016/S0952-7915(00)00083-2): TCR signaling review.  August, International Journal of Biochemistry, 2002 (doi:10.1016/S1357-2725(02)00068-7): Lck phosphorylates and activates ZAP70, Itk and Rlk. Zap70 phosphorylates LAT and SLP76. Itk and Rlk phosphorylate PLCg.  Okkenhaug, Bioc
- Malt1: levels 0-1. Reviews: Schulze-Luehrmann, Immunity, 2006 (doi:10.1016/j.immuni.2006.10.010): TCR signaling to NFkB.  Smith-Garvin, Annual Review of Immunology, 2009 (doi:10.1146/annurev.immunol.021908.132706): TCR signaling and activation.  Riha, Self/nonself, 2010 (doi:10.4161/self.1.3.12968): CD28 co-signaling.  Blonska, Cell Research, 2011 (doi:10.1038/cr.2010.182):  NFkB activation by CARMA.
- MAP2K1/2: symbol MAP2K1; levels 0-1. HGNC:6840 HGNC:6842   Reviews: Dong, Annual Review of Immunology, 2002 (doi:10.1146/annurev.immunol.20.091301.131133): MAP kinases in immune response.  Smith-Garvin, Annual Review of Immunology, 2009 (doi:10.1146/annurev.immunol.021908.132706): TCR signaling and activation.  Meng, Protein and Cell, 2011 (doi:10.1007/s13238-011-1113-3):Review of cJun.  Papers: Appleman, Journal of Immunology, 2002, (doi:10.4049/jimmunol.168.6.2729): CD28 and TCR signals mediate PI3K activation and Cell Cycle progression. - In human primary T cells.  Charvet, The Journal of Biological Chemistry, 2002 (doi:10.107
- MEKK1: symbol MAP3K1; levels 0-1. HGNC:6848  Reviews: Symons, TRENDs in Immunology, 2006 (10.1016/j.it.2005.11.007): MLK3 promotes JNK activation in Jurka T cells.  Chuang, Advances in Immunology, 2015 (doi:10.1016/bs.ai.2015.09.006): MAP4Ks in Immunity.
- MEK4, MKK4, JNKK1: symbol MAP2K4; levels 0-1. HGNC:6844  Reviews: Dong, Annual Review of Immunology, 2002 (doi:10.1146/annurev.immunol.20.091301.131133): MAP kinases in immune response.  Cuenda, The International Journal of Biochemistry and Cell Biology, 2002 (PMID:10785355): MKK4 activates JNK.  Symons, TRENDs in Immunology, 2006 (10.1016/j.it.2005.11.007): MLK3 promotes JNK activation in Jurka T cells.  Meng, Protein and Cell, 2011 (doi:10.1007/s13238-011-1113-3):Review of cJun.  Chuang, Advances in Immunology, 2015 (doi:10.1016/bs.ai.2015.09.006): MAP4Ks in Immunity.
- MEKK11 or MLK3: symbol MAP3K11; levels 0-1. HGNC:6850  Reviews: Symons, TRENDs in Immunology, 2006 (10.1016/j.it.2005.11.007): MLK3 promotes JNK activation in Jurka T cells.  Chuang, Advances in Immunology, 2015 (doi:10.1016/bs.ai.2015.09.006): MAP4Ks in Immunity.

This is TCR_TLR5_MergedModel_17July2018 (GINsim logical model, repository Gennappio/MicroCpy). (part 1 of 3)